Target: APLP1
Organism: Homo sapiens
Identifier: P51693
Protein name: Amyloid beta precursor like protein 1

Regulation collected from pathway and interaction resources:
APP (Amyloid-beta precursor protein) acts on APLP1 [CellTalkDB; PMID 19126676]
CNTN4 (Contactin-4) acts on APLP1 [Cellinker; PMID 32589946]
EPAS1 (Endothelial PAS domain-containing protein 1) regulates transcription of APLP1 [PAZAR; PMID 20061373]
TP53 (Cellular tumor antigen p53) induces transcription of APLP1 [ExTRI, NTNU.Curated; PMID 17533371]
Binding partners, no direction known: APBB1 [HINT, HPRD, SPIKE; PMID 10081969, 33961781, 8894693, 16713569]; APLP1 [DIP, HINT, IntAct; PMID 21930949, 16193067, 21574595, 21715329, 25760599]; CDKN2C [HPRD, SPIKE; PMID 16169070]; CRCT1 [HPRD, SPIKE; PMID 16169070]; DAB1 [HPRD, Lit-BM-17; PMID 10460257]; EIF2S2 [HPRD, SPIKE; PMID 16169070]; GSTM4 [HPRD, SPIKE; PMID 16169070]; HLA-DQA1 [HPRD, SPIKE; PMID 16169070]; HSPE1 [HPRD, SPIKE; PMID 16169070]; MPHOSPH6 [HPRD, SPIKE; PMID 16169070]; NACA [HPRD, SPIKE; PMID 16169070]; NACA [HPRD, SPIKE; PMID 16169070]; PCDHA4 [HPRD, SPIKE; PMID 16169070]; PHF10 [HPRD, SPIKE; PMID 16169070]; PNP [HPRD, SPIKE; PMID 16169070]; SAT1 [HPRD, SPIKE; PMID 16169070]; STX5 [HPRD, SPIKE; PMID 16169070]; TCF21 [HPRD, SPIKE; PMID 16169070]; TK1 [HPRD, Lit-BM-17, SPIKE; PMID 16169070, 21900206]; TMSB4X [HPRD, SPIKE; PMID 16169070, 17145710]; TOE1 [HPRD, SPIKE; PMID 16169070]; TSC22D1 [HPRD, Lit-BM-17, SPIKE; PMID 16169070, 21900206]; UTP14A [HPRD, Lit-BM-17, SPIKE; PMID 16169070, 15383276, 16713569]; ZNF24 [HPRD, Lit-BM-17, SPIKE; PMID 16169070]

Intercellular roles and location: adhesion, cell adhesion, cell surface, extracellular, intracellular, plasma membrane, plasma membrane transmembrane, receptor, transmembrane, transmembrane predicted